Hyaluronan-glucuronate-terminal (cpd27263) in ModelSEED biochemistry

formula C7H10O6R, charge -1; SMILES *O[C@H]1O[C@H](C(=O)[O-])[C@@H](O)[C@H](O)[C@H]1C

Synonyms: beta-D-glucuronosyl-(1->3)-N-acetyl-alpha-D-glucosaminyl-(1->4)-beta-D-glucuronosyl-[hyaluronan]; beta-D-glucuronosyl-(1->3)-N-acetyl-alpha-D-glucosaminyl-[hyaluronan]; beta-D-glucuronosyl-[hyaluronan]

MetaCyc Hyaluronan-glucuronate-terminal

Formed in:
- UDPglucuronate + Hyaluronan-NAc-glucosaminide <=> UDP + Hyaluronan-glucuronate-terminal (rxn17565, EC 2.4.1.212)
Consumed in:
- UDP-N-acetylglucosamine + Hyaluronan-glucuronate-terminal <=> UDP + Hyaluronan-NAc-glucosaminide (rxn22002, EC 2.4.1.212)